ANAPC2: pathway-derived functional interactions
Reactome functional interaction network. Organism: Homo sapiens.

- ANAPC2 acts on [catalysis, inhibition, same complex, shared input] CDK2.
- ANAPC2 acts on [catalysis, same complex, shared input] RPS27A, UBA52, UBB, UBC.
- ANAPC2 acts on [catalysis] CDC6, CDT1, GMNN.
- ANAPC2 acts on and is acted on by [catalysis, same complex, shared input] ANAPC1, ANAPC10, ANAPC11, ANAPC15, ANAPC16, ANAPC4, ANAPC5, ANAPC7, BUB1B, BUB3, CDC16, CDC20, CDC23, CDC26, CDC27, CDK1, MAD2L1, UBE2C, UBE2D1, UBE2E1, UBE2S.
- ANAPC2 acts on and is inhibited (-) by [activation, inhibition, same complex, shared input] EHMT1, EHMT2.
- ANAPC2 acts on and is inhibited (-) by [activation, inhibition] VENTX.
- ANAPC2 is acted on by [catalysis, same complex, shared input] CCNB1, PLK1.
- ANAPC2 is acted on by [catalysis] ADRM1, PSMA1, PSMA2, PSMA3, PSMA4, PSMA5, PSMA6, PSMA7, PSMB1, PSMB2, PSMB3, PSMB4, PSMB5, PSMB6, PSMB7, PSMC1, PSMC2, PSMC3, PSMC4, PSMC5, PSMC6, PSMD1, PSMD11, PSMD12, PSMD13, PSMD14, PSMD2, PSMD3, PSMD6, PSMD7, PSMD8, SEM1.
- ANAPC2 is acted on by [expression control] NR3C1, RAD21, SRF, TFAP2A.
- ANAPC2 is functionally linked, without direction, to [same complex, shared input] AURKA, AURKB, FZR1, NEK2, PTTG1, RB1, SKP2.
- ANAPC2 is functionally linked, without direction, to [same complex] ANAPC13.
- ANAPC2 is functionally linked, without direction, to [same reaction] CEBPB, NFKB1, RELA.
- ANAPC2 is inhibited by (-) [inhibition] CDKN1A, CDKN1B.